#  GcvA (GcvA DNA-binding transcriptional dual regulator) (Glycine cleavage system transcriptional activator, gcvA, UniProt P0A9F6)

Organism: Escherichia coli K-12
Cofactors: Glycine

## Function
Regulatory protein for the glycine cleavage system operon (gcv). Mediates activation of gcv by glycine and repression by purines. GcvA is negatively autoregulated. Binds to three sites upstream of the gcv promoter.

## Reactions it takes part in
GcvA + Glycine =>  GcvA (GcvA DNA-binding transcriptional dual regulator)